# Coltivirus protein VP3
KEGG ortholog K25313
Symbol: VP3

Pathways
  Viral replication (map03240)

Functional classification
  KEGG Orthology (KO) > Brite Hierarchies > Viral protein families > Viral proteins
  Viral proteins > dsRNA viruses > Coltivirus

References
  Attoui H et al. Sequence determination and analysis of the full-length genome of colorado tick fever virus, the type species of genus Coltivirus (Family Reoviridae). Biochem Biophys Res Commun 273:1121-5 (2000) PMID:10891382
